MNXR162802: reaction in the MetaNetX namespace

Reaction: selenite (MNXM1157) + 3 NADP(+) (MNXM5) + 3 H2O (WATER) = selenate (MNXM2282) + 3 NADPH (MNXM738702)
Not balanced or not checked.
Compounds:
- selenite (MNXM1157; chebi:18212), O3Se, charge -2, SMILES O=[Se]([O-])[O-]
- NADP(+) (MNXM5; chebi:58349), C21H25N7O17P3, charge -3, SMILES NC(=O)C1=CC=C[N+]([C@@H]2O[C@H](COP(=O)([O-])OP(=O)([O-])OC[C@H]3O[C@@H](N4C=NC5=C4N=CN=C5N)[C@H](OP(=O)([O-])[O-])[C@@H]3O)[C@@H](O)[C@H]2O)=C1
- H2O (WATER; mnx:WATER), H2O, charge 0, SMILES [H]O[H]
- selenate (MNXM2282; chebi:15075), O4Se, charge -2, SMILES O=[Se](=O)([O-])[O-]
- NADPH (MNXM738702; chebi:57783), C21H26N7O17P3, charge -4, SMILES NC(=O)C1=CN([C@@H]2O[C@H](COP(=O)([O-])OP(=O)([O-])OC[C@H]3O[C@@H](N4C=NC5=C4N=CN=C5N)[C@H](OP(=O)([O-])[O-])[C@@H]3O)[C@@H](O)[C@H]2O)C=CC1

The same reaction in each source database:
- BiGG SULRSI: 4 H+ + 3 Nicotinamide adenine dinucleotide phosphate - reduced + Selenate = 3 H2O H2O + 3 Nicotinamide adenine dinucleotide phosphate + Selenite
